# Tetralin <=> 5,6,7,8-Tetrahydro-2-naphthoic acid
KEGG reaction R06901

Equation
Tetralin <=> 5,6,7,8-Tetrahydro-2-naphthoic acid

Compounds
- 5,6,7,8-Tetrahydro-2-naphthoic acid (C14111, C11H12O2)
- Tetralin (C14114, C10H12)

Substrate-product pairs
- 5,6,7,8-Tetrahydro-2-naphthoic acid / Tetralin (RC00391)

Pathways
- Naphthalene degradation (map00626)
- Microbial metabolism in diverse environments (map01120)

Comment
- unclear reaction
